Curated chemical-gene interactions, Comparative Toxicogenomics Database
Organism: Rattus norvegicus

The compound results in decreased expression of protein:
- Ddc, Nr4a2, Slc18a2, Slc6a3 (PMID 29115391)
- Dbh, Th (PMID 14550852)

The compound results in decreased expression of mRNA:
- Ddc, Nr4a2, Slc18a2, Slc6a3 (PMID 29115391)
- Odc1, Scgb2a1 (PMID 15519604)

The compound results in increased expression of protein:
- Cyp1a2, Cyp4a2, Cyp4a1 (PMID 9711812)
- Prl (PMID 11071396)

The compound results in increased activity of protein:
- Cyp1a2, Cyp4a1 (PMID 9711812)

The compound results in increased expression of mRNA:
- Comt (PMID 29115391)

The compound results in decreased activity of protein:
- Cyp2c11 (PMID 9711812)

The compound affects the expression of mRNA:
- Maoa (PMID 29115391)

The compound results in increased secretion of protein modified form:
- Pomc (PMID 19690231)

Interactions in context:
- Colforsin inhibits the reaction [the compound results in decreased expression of DBH protein] (PMID 14550852)
- Dexamethasone inhibits the reaction [the compound results in decreased expression of DBH protein] (PMID 14550852)
- the compound inhibits the reaction [Progesterone binds to PGR protein] (PMID 8812239)

Effects on cell and tissue processes:
- the compound results in decreased dopamine biosynthetic process, in Corpus Striatum (PMID 29115391)
- the compound affects dopamine transport, in Corpus Striatum (PMID 29115391)
- [[Ampicillin co-treated with Neomycin co-treated with Gentamicins co-treated with Metronidazole co-treated with Vancomycin] results in increased positive regulation of intestinal absorption] which results in increased uptake of the compound, in Intestines (PMID 30545405)
- [[Ketoconazole co-treated with Cimetidine co-treated with Propafenone co-treated with Fluoxetine] results in decreased xenobiotic metabolic process] which results in decreased metabolism of the compound, in Microsomes, Liver (PMID 30545405)

Compound: Simazine (MeSH D012839)
